Curated chemical-gene interactions, Comparative Toxicogenomics Database
Organism: Azumapecten farreri

Effects on cell and tissue processes:
- [sodium arsenite affects icosanoid metabolic process] which results in increased abundance of the compound, in Gills (PMID 36459772)

Compound: 5-hydroxy-6,8,11,14-eicosatetraenoic acid (MeSH C022022)
